Thiamine-monophosphate kinase (thiL, b0417, UniProt P0AGG0); also called Thiamine-phosphate kinase

Organism: Escherichia coli K-12 MG1655
EC: 2.7.4.16
General function: Involved in catalytic activity
Specific function: ATP + thiamine phosphate = ADP + thiamine diphosphate

Reactions
Thiamine monophosphate + Adenosine triphosphate => Thiamine pyrophosphate + Adenosine diphosphate + ADP

Metabolites
Adenosine triphosphate; ADP; Thiamine monophosphate; Thiamine pyrophosphate

Gene Ontology
Function: catalytic activity; kinase activity; thiamin phosphate kinase activity; transferase activity; transferase activity, transferring phosphorus-containing groups
Process: cellular aromatic compound metabolic process; cellular metabolic process; metabolic process; thiamin and derivative metabolic process; thiamin biosynthetic process; thiamin metabolic process

References
PMID 9278503, PMID 16738553